Transport systems of one family in the Transporter Classification Database (β-Barrel Porins).

The outer membrane-spanning porin, Oms28, of 290 aas with 1 N-terminal TMS (Skare et al., 1996). It can be secreted into the extracellular environment (Cluss et al. 2004).
  Example: Oms28 of Borrelia burgdorferi (O50963) [Spirochetes]
  Substrates: molecule
  Protein: osm28 (O50963) - Oms28 - Borrelia burgdorferi (Lyme disease spirochete) - 1 TMS - Secreted
  PMIDs: 9403685

Putative porin of 289 aas
  Example: Putative porin of Borrelia garinii [Spirochaetes]
  Substrates: molecule
  Protein: B8F2P1 - Outer membrane porin - Borrelia garinii Far04 - 1 TMS

Substrates: molecule

Name of this entry: The Oms28 Porin (Oms28P) Family (TC 1.B.52).